EC 5.1.3.8: N-acylglucosamine 2-epimerase (BRENDA) (part 2 of 2)
Reaction: N-acyl-D-glucosamine = N-acyl-D-mannosamine

Klermund, L.; Groher, A.; Castiglione, K. New N-acyl-D-glucosamine 2-epimerases from cyanobacteria with high activity in the absence of ATP and low inhibition by pyruvate (2013), J. Biotechnol., 168, 256-263.
Organisms: Acaryochloris marina, Acaryochloris marina MBIC 11017, Nostoc punctiforme, Nostoc sp., Nostoc sp. PCC 7120, Trichormus variabilis
Natural substrates and products: N-acetyl-D-glucosamine <=> N-acetyl-D-mannosamine [Trichormus variabilis, Nostoc sp., Nostoc punctiforme, Acaryochloris marina, Nostoc sp. PCC 7120, Acaryochloris marina MBIC 11017]
Substrates and products: N-acetyl-D-mannosamine <=> N-acetyl-D-glucosamine [Trichormus variabilis, Nostoc sp., Nostoc punctiforme, Nostoc sp. PCC 7120]
Activators (+): ATP (allosteric activation) [Acaryochloris marina]; ATP (allosteric activation, ATP has a more pronounced effect on the Km for the substrate than on the enzyme activity. The enzyme shows 20% of maximal activity without ATP. At high substrate concentrations of 200 mM and without ATP, the enzyme reaches up to 32% of the activity measured with ATP in excess) [Trichormus variabilis]; ATP (allosteric activation, the enzyme shows 13% of maximal activity without ATP) [Nostoc sp.]; ATP (allosteric activation, the enzyme shows 18% of maximal activity without ATP) [Nostoc punctiforme]
Inhibitors (-): N-acetylneuraminic acid (linear competitive with respect to GlcNAc, kinetics of the reversible uni-uni reaction, overview) [Nostoc punctiforme, Nostoc sp., Trichormus variabilis]; pyruvate [Acaryochloris marina]; pyruvate (linear competitive with respect to GlcNAc, kinetics of the reversible uni-uni reaction, overview) [Nostoc punctiforme, Nostoc sp.]; pyruvate (low inhibition, linear competitive with respect to GlcNAc, kinetics of the reversible uni-uni reaction, overview) [Trichormus variabilis]
Ki: 14.7 mM for N-acetylneuraminic acid (pH 7.5, 30°C) [Nostoc sp.]; 15.1 mM for N-acetylneuraminic acid (pH 7.5, 30°C) [Nostoc punctiforme]; 38.7 mM for N-acetylneuraminic acid (pH 7.5, 30°C) [Trichormus variabilis]; 412 mM for pyruvate (pH 7.5, 30°C) [Trichormus variabilis]; 454 mM for pyruvate (pH 7.5, 30°C) [Nostoc sp.]; 463 mM for pyruvate (pH 7.5, 30°C) [Nostoc punctiforme]
KM: 2-2.2 mM for N-acetyl-D-glucosamine (pH 9.0, 30°C) [Trichormus variabilis]; 16.3 mM for N-acetyl-D-glucosamine (pH 7.5, 30°C) [Trichormus variabilis]; 16.6 mM for N-acetyl-D-glucosamine (pH 7.5, 30°C) [Nostoc punctiforme]; 16.6 mM for N-acetyl-D-mannosamine (pH 7.5, 30°C) [Nostoc punctiforme]; 16.7 mM for N-acetyl-D-mannosamine (pH 7.5, 30°C) [Trichormus variabilis]; 18.8 mM for N-acetyl-D-glucosamine (pH 7.5, 37°C) [Trichormus variabilis]; 18.8 mM for N-acetyl-D-glucosamine (pH 8.0, 30°C) [Trichormus variabilis]; 19.7 mM for N-acetyl-D-mannosamine (pH 7.5, 30°C) [Nostoc sp.]; 24.6 mM for N-acetyl-D-glucosamine (pH 7.5, 30°C) [Nostoc sp.]; 26.1 mM for N-acetyl-D-glucosamine (pH 7.0, 30°C) [Trichormus variabilis]; 62.5 mM for N-acetyl-D-glucosamine (pH 6.0, 30°C) [Trichormus variabilis]; 113.9 mM for N-acetyl-D-glucosamine (pH 7.5, 30°C, without ATP) [Trichormus variabilis]; 231.9 mM for N-acetyl-D-glucosamine (pH 7.5, 37°C, without ATP) [Trichormus variabilis]
kcat/KM: 1.17 mM-1 s-1 for N-acetyl-D-glucosamine (pH 7.5, 30°C) [Trichormus variabilis]; 3.15 mM-1 s-1 for N-acetyl-D-glucosamine (pH 6.0, 30°C) [Trichormus variabilis]; 3.26 mM-1 s-1 for N-acetyl-D-glucosamine (pH 8.0, 30°C) [Trichormus variabilis]; 4.96 mM-1 s-1 for N-acetyl-D-glucosamine (pH 7.0, 30°C) [Trichormus variabilis]
Specific activity: 79.2 µmol/min/mg (with N-acetyl-D-glucosamine, pH 6.0, 30°C) [Trichormus variabilis]; 82.1 µmol/min/mg (with N-acetyl-D-glucosamine, pH 7.0, 30°C) [Trichormus variabilis]; 82.4 µmol/min/mg (with 250 mM N-acetyl-D-glucosamine, pH 9.0, 30°C) [Trichormus variabilis]; 90.8 µmol/min/mg (with N-acetyl-D-glucosamine, pH 8.0, 30°C) [Trichormus variabilis]; 117 µmol/min/mg (with N-acetyl-D-glucosamine, pH 7.5, 30°C) [Trichormus variabilis]; 131 µmol/min/mg (with 430 mM N-acetyl-D-glucosamine, pH 9.0, 30°C) [Trichormus variabilis]
pH optimum: 7.5 (assay at) [Trichormus variabilis, Nostoc sp., Nostoc punctiforme]
Temperature optimum: 30 °C (assay at) [Trichormus variabilis, Nostoc sp., Nostoc punctiforme]
Cloning: expression of His6-tagged enzyme in Escherichia coli strain BL21(DE3) in inclusion bodies, subcloning in Escherichia coli strain DH5alpha [Acaryochloris marina]; expression of His6-tagged enzyme in Escherichia coli strain BL21(DE3), subcloning in Escherichia coli strain DH5alpha [Trichormus variabilis, Nostoc sp., Nostoc punctiforme]
Purification: recombinant His6-tagged enzyme from Escherichia coli strain BL21(DE3) by nickel affinity chromatography and dialysis [Trichormus variabilis, Nostoc sp., Nostoc punctiforme]
Renaturation: recombinant His6-tagged enzyme expressed in Escherichia coli strain BL21(DE3) cannot be solubilized/purified from inclusion bodies [Acaryochloris marina]
Names used: AGE [Trichormus variabilis, Nostoc sp., Nostoc punctiforme, Acaryochloris marina]; N-acyl-D-glucosamine 2-epimerase [Trichormus variabilis, Nostoc sp., Nostoc punctiforme, Acaryochloris marina]

Wang, S.; Laborda, P.; Lu, A.; Duan, X.; Ma, H.; Liu, L.; Voglmeir, J. N-acetylglucosamine 2-epimerase from Pedobacter heparinus First experimental evidence of a deprotonation/reprotonation mechanism (2016), Catalysts, 6, 212-228 .
Organisms: Homo sapiens, Pedobacter heparinus, Pedobacter heparinus ATCC 13125 / DSM 2366 / CIP 104194 / JCM 7457 / NBRC 12017 / NCIMB 9290 / NRRL B-14731 / HIM 762-3
Protein: RENBP (P51606) [Homo sapiens]; Phep_3251 (C6Y403) [Pedobacter heparinus, Pedobacter heparinus ATCC 13125 / DSM 2366 / CIP 104194 / JCM 7457 / NBRC 12017 / NCIMB 9290 / NRRL B-14731 / HIM 762-3]
Reaction and mechanism: N-acyl-D-glucosamine = N-acyl-D-mannosamine (various amino acid residues of the enzyme are involved in the reaction mechanism) [Homo sapiens, Pedobacter heparinus]
Natural substrates and products: N-acetyl-D-glucosamine <=> N-acetyl-D-mannosamine [Homo sapiens, Pedobacter heparinus, Pedobacter heparinus ATCC 13125 / DSM 2366 / CIP 104194 / JCM 7457 / NBRC 12017 / NCIMB 9290 / NRRL B-14731 / HIM 762-3]; N-Acyl-D-glucosamine <=> N-Acyl-D-mannosamine [Homo sapiens, Pedobacter heparinus, Pedobacter heparinus ATCC 13125 / DSM 2366 / CIP 104194 / JCM 7457 / NBRC 12017 / NCIMB 9290 / NRRL B-14731 / HIM 762-3]
Cofactors: NTP [Homo sapiens]
Activators (+): ATP (over 4fold activation at 2 mM) [Pedobacter heparinus]; no effects by nucleotides AMP, ADP, GMP, GDP, GTP, CMP, CTP, and UTP at 2 mM each [Pedobacter heparinus]
Inhibitors (-): 2-mercaptoethanol (30% inhibition at 10 mM, 40% at 100 mM) [Pedobacter heparinus]; SDS (40% inhibition at 1%) [Pedobacter heparinus]; Triton X-100 (30% inhibition at 0.1%, 20% at 1%) [Pedobacter heparinus]; Urea (50% inhibition at 2 M, 10% at 1 M) [Pedobacter heparinus]
Function: evolution (mammalian enzyme requires the presence of nucleotide activators and cofactors, while the bacterial enzyme are activated by nucleotide binding, but do not require them as cofactors) [Homo sapiens, Pedobacter heparinus]; metabolism (the biosynthesis of N-acetyl-D-mannosamine can be regulated in amammals in two different ways. In the liver, UDP-GlcNAc is epimerized to UDP-ManNAc by the bifunctional UDP-GlcNAc 2-epimerase, while in the kidney (mostly), GlcNAc is directly epimerized to ManNac by GlyNAc 2-epimerase) [Homo sapiens]
Source tissue: kidney [Homo sapiens]
Application: the mammalian enzyme is a target for development inhibitors for sialic acid biosynthesis [Homo sapiens]
Names used: GlcNAc 2-epimerase [Homo sapiens, Pedobacter heparinus]; N-Acetylglucosamine 2-epimerase [Homo sapiens, Pedobacter heparinus]; PhGn2E [Pedobacter heparinus]

Klermund, L.; Riederer, A.; Hunger, A.; Castiglione, K. Protein engineering of a bacterial N-acyl-D-glucosamine 2-epimerase for improved stability under process conditions (2016), Enzyme Microb. Technol., 87-88, 70-78 .
Organisms: Trichormus variabilis
Protein: Ava_3567 (Q3M763)
Natural substrates and products: N-Acyl-D-glucosamine <=> N-Acyl-D-mannosamine
Substrates and products: two-step enzymatic synthesis of N-acetylneuraminic acid (Neu5Ac) using an N-acyl-d-glucosamine 2-epimerase from Anabaena variabilis ATCC 29413 (AvaAGE)in combination with an N-acetylneuraminate lyase (NAL) expressed from Escherichia coli; N-acetyl-D-glucosamine <=> N-acetyl-D-mannosamine; N-acetyl-D-mannosamine <=> N-acetyl-D-glucosamine
Activators (+): ATP (ATP is an allosteric activator of the epimerase, the binding of the nucleotide is crucial for its catalytic properties, binding kinetics of wild-type and mutant enzymes, overview)
Inhibitors (-): N-acetylneuraminic acid (Neu5Ac); pyruvate (enzyme AvaAGE is inactivated by high pyruvate concentrations. A biphasic inactivation is observed in the presence of 50-800 mM pyruvate resulting in activity losses of the AvaAGE of up to 60% within the first hour. Site-directed mutagenesis reveals that pyruvate modifies one of the four lysine residues in the ATP-binding site of AvaAGE)
Ki: inactivation kinetics by pyruvate of wild-type and mutant enzymes, overview; 10.1 mM for N-acetylneuraminic acid (pH 7.5, 30°C, recombinant His6-tagged mutant K151V); 14.3 mM for N-acetylneuraminic acid (pH 7.5, 30°C, recombinant His6-tagged mutant K155A); 15.3 mM for N-acetylneuraminic acid (pH 7.5, 30°C, recombinant His6-tagged mutant K160P); 23.3 mM for pyruvate (pH 7.5, 30°C, recombinant His6-tagged mutant K160P); 35 mM for pyruvate (pH 7.5, 30°C, recombinant His6-tagged mutant K151V); 35.1 mM for N-acetylneuraminic acid (pH 7.5, 30°C, recombinant His6-tagged mutant K157L); 38.5 mM for pyruvate (pH 7.5, 30°C, recombinant His6-tagged mutant K155A); 38.7 mM for N-acetylneuraminic acid (pH 7.5, 30°C, recombinant His6-tagged wild-type enzyme); 69.1 mM for pyruvate (pH 7.5, 30°C, recombinant His6-tagged mutant K157L); 412 mM for pyruvate (pH 7.5, 30°C, recombinant His6-tagged wild-type enzyme)
KM: 9.5 mM for N-acetyl-D-glucosamine (pH 7.5, 30°C, recombinant His6-tagged mutant K155A); 16.1 mM for N-acetyl-D-glucosamine (pH 7.5, 30°C, recombinant His6-tagged mutant K157L); 16.3 mM for N-acetyl-D-glucosamine (pH 7.5, 30°C, recombinant His6-tagged wild-type enzyme); 16.7 mM for N-acetyl-D-mannosamine (pH 7.5, 30°C, recombinant His6-tagged wild-type enzyme); 30.1 mM for N-acetyl-D-mannosamine (pH 7.5, 30°C, recombinant His6-tagged mutant K157L); 31.6 mM for N-acetyl-D-mannosamine (pH 7.5, 30°C, recombinant His6-tagged mutant K151V); 44.2 mM for N-acetyl-D-glucosamine (pH 7.5, 30°C, recombinant His6-tagged mutant K151V); 67.9 mM for N-acetyl-D-mannosamine (pH 7.5, 30°C, recombinant His6-tagged mutant K155A); 129 mM for N-acetyl-D-glucosamine (pH 7.5, 30°C, recombinant His6-tagged mutant K160P); 211 mM for N-acetyl-D-mannosamine (pH 7.5, 30°C, recombinant His6-tagged mutant K160P)
kcat: 8.4 s-1 for N-acetyl-D-glucosamine (pH 7.5, 30°C, recombinant His6-tagged mutant K157L); 9.4 s-1 for N-acetyl-D-glucosamine (pH 7.5, 30°C, recombinant His6-tagged mutant K155A); 16.1 s-1 for N-acetyl-D-glucosamine (pH 7.5, 30°C, recombinant His6-tagged mutant K151V); 22.4 s-1 for N-acetyl-D-glucosamine (pH 7.5, 30°C, recombinant His6-tagged mutant K160P); 44.4 s-1 for N-acetyl-D-glucosamine (pH 7.5, 30°C, recombinant His6-tagged wild-type enzyme)
kcat/KM: 0.17 mM-1 s-1 for N-acetyl-D-glucosamine (pH 7.5, 30°C, recombinant His6-tagged mutant K160P); 0.36 mM-1 s-1 for N-acetyl-D-glucosamine (pH 7.5, 30°C, recombinant His6-tagged mutant K151V); 0.52 mM-1 s-1 for N-acetyl-D-glucosamine (pH 7.5, 30°C, recombinant His6-tagged mutant K157L); 0.98 mM-1 s-1 for N-acetyl-D-glucosamine (pH 7.5, 30°C, recombinant His6-tagged mutant K155A); 2.72 mM-1 s-1 for N-acetyl-D-glucosamine (pH 7.5, 30°C, recombinant His6-tagged wild-type enzyme)
Variants: K151V (site-directed mutagenesis, the mutation within the ATP-binding site leads to biphasic enzyme inactivation in the presence of 400 mM pyruvate); K155A (site-directed mutagenesis, the mutation within the ATP-binding site leads to biphasic enzyme inactivation in the presence of 400 mM pyruvate); K157L (site-directed mutagenesis, the mutation within the ATP-binding site leads to biphasic enzyme inactivation in the presence of 400 mM pyruvate); K160I (site-directed mutagenesis, within the ATP-binding site, the mutant shows no inactivation by pyruvate, in contrast to the wild-type enzyme, but significantly impaired kinetic parameters compared to wild-type); K160L (site-directed mutagenesis, within the ATP-binding site, the mutant shows no inactivation by pyruvate, in contrast to the wild-type enzyme, but significantly impaired kinetic parameters compared to wild-type); K160N (site-directed mutagenesis, within the ATP-binding site, the mutant shows no inactivation by pyruvate, in contrast to the wild-type enzyme, but significantly impaired kinetic parameters compared to wild-type); K160P (site-directed mutagenesis, within the ATP-binding site); two-step enzymatic synthesis of N-acetylneuraminic acid (Neu5Ac) using an N-acyl-D-glucosamine 2-epimerase from Anabaena variabilis ATCC 29413 (AvaAGE) in combination with an N-acetylneuraminate lyase (NAL) from Escherichia coli. AvaAGE epimerizes N-acetyl-D-glucosamine (GlcNAc) to N-acetyl-D-mannosamine (ManNAc), which then reacts with pyruvate in a NAL-catalyzed aldol condensation to form Neu5Ac. AvaAGE is inactivated by high pyruvate concentrations, which are used to push the NAL reaction toward the product side. A biphasic inactivation is observed in the presence of 50-800 mM pyruvate resulting in activity losses of the AvaAGE of up to 60% within the first hour. Site-directed mutagenesis reveals that pyruvate modifies one of the four lysine residues in the ATP-binding site of AvaAGE
pH optimum: 7.5 (assay at)
Temperature optimum: 30 °C (assay at)
Cloning: recombinant expression of His6-tagged wild-type and mutant enzymes in Escherichia coli strain NovaBlue (DE3)
Purification: recombinant His6-tagged wild-type and mutant enzymes from Escherichia coli strain NovaBlue (DE3) by nickel affinity chromatography and dialysis
Names used: AvaAGE; N-acyl-D-glucosamine 2-epimerase

Wang, Z.; Zhuang, W.; Cheng, J.; Sun, W.; Wu, J.; Chen, Y.; Ying, H. In vivo multienzyme complex coconstruction of N-acetylneuraminic acid lyase and N-acetylglucosamine-2-epimerase for biosynthesis of N-acetylneuraminic acid (2017), J. Agric. Food Chem., 65, 7467-7475 .
Organisms: Anabaena sp. CH1
Protein: age (A4UA16)
Natural substrates and products: N-Acyl-D-glucosamine <=> N-Acyl-D-mannosamine
Variants: metabolic channeling enables efficient transfer of the intermediates by forming a multienzyme complex. To leverage the metabolic channeling for improved biosynthesis, N-acetylneuraminic acid lyase from Corynebacterium glutamicum ATCC 13032 (CgNal, EC 4.1.3.3) and N-acetylglucosamine-2-epimerase from Anabaena sp. CH1 (anAGE) are coexpressed in Escherichia coli and the whole cell are used to synthesize N-acetylneuraminic acid (Neu5Ac) from N-acetylglucosamine (GlcNAc) and pyruvate. To get the multienzyme complex, a polycistronic plasmid with high levels of CgNal and anAGE expression is constructed by tuning the orders of the genes. The Shine-Dalgarno (SD) sequence and aligned spacing (AS) distance are optimized. The Escherichia coli strain Rosetta harboring the polycistronic plasmid pET-28a-SD2-AS1-CgNal-SD-AS-anAGE increases the production of Neu5Ac by 58.7% to 92.5 g/l in 36 h by whole-cell catalysis and by 21.9% up to 112.8 g/l in 24 h with the addition of Triton X-100
Cloning: recombinant enzyme expression in Escherichia coli, coexpression with N-acetylneuraminic acid lyase from Corynebacterium glutamicum ATCC 13032 (CgNal, EC 4.1.3.3)
Names used: AGE; anAGE

Kao, C.H.; Chen, Y.Y.; Wang, L.R.; Lee, Y.C. Production of N-acetyl-D-neuraminic acid by recombinant single whole cells co-expressing N-acetyl-D-glucosamine-2-epimerase and N-acetyl-D-neuraminic acid aldolase (2018), Mol. Biotechnol., 60, 427-434 .
Organisms: Anabaena sp. CH1
Protein: age (A4UA16)
Natural substrates and products: N-acetyl-D-glucosamine <=> N-acetyl-D-mannosamine; N-Acyl-D-glucosamine <=> N-Acyl-D-mannosamine
Variants: production of N-acetyl-D-neuraminic acid by recombinant single whole cells co-expressing N-acetyl-D-glucosamine-2-epimerase and N-acetyl-D-neuraminic acid aldolase in Escherichia coli. Method development and evaluation, overview
Subunits: x * 42000, recombinant His-tagged enzyme, SDS-PAGE
pH optimum: 8 (assay at)
Temperature optimum: 37 °C (assay at)
Cloning: gene bage, recombinant expression of the His-tagged enzyme in Escherichia coli strain BL21(DE3), coexpression with N-acetyl-D-neuraminic acid aldolase gene nanA from Escherichia coli
Purification: recombinant His-tagged enzyme from Escherichia coli strain BL21(DE3) by nickel affinity chromatography, copurification with recombinant Escherichia coli N-acetyl-D-neuraminic acid aldolase
Application: synthesis (recombinant Escherichia coli cells synchronously expressing N-acetyl-D-glucosamine-2-epimerase and N-acetyl-D-neuraminic acid aldolase as biocatalysts can potentially be used in the industrial mass production of Neu5Ac)
Names used: AGE; bage; GlcNAc-2-epimerase; N-acetyl-D-glucosamine-2-epimerase

Klermund, L.; Riederer, A.; Groher, A.; Castiglione, K. High-level soluble expression of a bacterial N-acyl-D-glucosamine 2-epimerase in recombinant Escherichia coli (2015), Protein Expr. Purif., 111, 36-41 .
Organisms: Trichormus variabilis
Protein: Ava_3567 (Q3M763)
Natural substrates and products: N-Acyl-D-glucosamine <=> N-Acyl-D-mannosamine
Function: the majority of biocatalytic approaches for Neu5Ac synthesis involve an N-acylglucosamine 2-epimerase (AGE, EC 5.3.1.8) in combination with an N-acetylneuraminate lyase (NAL, EC 4.1.3.3); physiological function (N-acyl-D-glucosamine 2-epimerase (AGE) is an important enzyme for the biocatalytic synthesis of N-acetylneuraminic acid (Neu5Ac))
Variants: the majority of biocatalytic approaches for Neu5Ac synthesis involve an N-acylglucosamine 2-epimerase (AGE, EC 5.3.1.8) in combination with an N-acetylneuraminate lyase (NAL, EC 4.1.3.3)
pH optimum: 7.5 (assay at)
Temperature optimum: 37 °C (assay at)
Cloning: gene age, recombinant expression of His6-tagged enzyme in Escherichia coli strain BL21(DE3) at 37°C with coexpression of chaperones GroEL/GroES, 264fold increased AGE activity and maximum yield of 22.5 mg isolated AvaAGE per liter shake flask culture, compared to the starting conditions, method optimization, enhancement of soluble expression via chaperones, temperature dependence of soluble expression, and enhancement of soluble expression via fusion tags, overview
Purification: recombinant His6-tagged enzyme from Escherichia coli strain BL21(DE3)
Names used: AGE; AvaAGE; N-acyl-D-glucosamine 2-epimerase